Text mining of the figure suggests these Homo sapiens genes: S100B, TNF, CCL22, CCR2, STAT1, LRP1, STAT3, NOTCH1, SOX2

Caption: The mechanisms of crosstalk between astrocytes and microglia including EVs and molecular. 1) Activated astrocytes release S100B, which acts on RAGE on microglia, prompting the release of TNF-α, IL-1β, CCL22, and COX-2 from microglia. 2) sPLA2-A on astrocytes produces LPC, which acts on the G2A and P2 × 7R receptors on the microglial membrane, promoting the release of MCP-1 and CCR-2 from microglia. 3) Activated astrocytes produce sANPEP, which can convert Ang III to Ang IV. Ang IV acts on AT1R on activated microglia and prompts the release of IL-1β. 4) M2-microglia release extracellular vesicles rich in miR-23a-5p, which inhibits TNF in astrocytes, thereby suppressing MMPs. Additionally, miR-23a-5p inhibits the NF-κB pathway in astrocytes. 5) Extracellular vesicles released by M2-microglia contain miR-124, which can inhibit the STAT3 and pSTAT3 pathways in astrocytes. 6) Extracellular vesicles derived from microglia can also inhibit the Notch1 and promote Sox-2 pathways in astrocytes. 7) Astrocytes secrete PAI-1 to bind to LRP1, LRP1 can activate JAK/STAT1 pathway. Note: S100B: S100 calcium-binding protein B; RAGE: Receptor for Advanced Glycation End Products; COX: Cyclooxygenase; LPC: Lysophosphatidylcholine; G2A: G protein-coupled receptor 132; P2 × 7R: P2X Purinoceptor 7; MCP: Monocyte Chemotactic Protein; CCR: C-C Chemokine Receptor; sANPEP: Soluble Aminopeptidase N; MMP3: Matrix Metalloproteinase 3; STAT: Signal Transducers and Activators of Transcription; PAI-1: Plasminogen activator Inhibitor Type 1; LRP1: Low Density Lipoprotein Receptor-Related Protein 1
Paper: Microglia-astrocyte crosstalk following ischemic stroke. Shangsong Yang, et al. Mol Brain. 2025;18(NA). PMC12487042, F2
Pathway figure: Mechanisms of crosstalk between astrocytes and microglia including EVs and molecular
